Cysteamine
Sus scrofa, Comparative Toxicogenomics Database, MeSH D003543

Interactions in context:
- FMO1 protein results in increased metabolism of Cysteamine (PMID 6439199)

Effects on cell and tissue processes:
- Cysteamine inhibits the reaction [Iron results in increased lipid catabolic process], in Stomach (PMID 3613839)
